Pathway figure: Microbial functional groups and processes that dominate the nitrogen cycle and O2 consumption in a combined nitrification/anammox reactor with a high COD/NH4+ ratio
Paper: Regime Shift and Microbial Dynamics in a Sequencing Batch Reactor for Nitrification and Anammox Treatment of Urine . Helmut Bürgmann, et al. Appl Environ Microbiol. 2011 Sep;77(17):5897-5907. PMC3165423, F1

Caption: Microbial functional groups and processes that dominate the nitrogen cycle and O2 consumption in a combined nitrification/anammox reactor with a high COD/NH4+ ratio. AHB primarily live by aerobic respiration and utilize organic matter as an electron donor and carbon source. Inorganic nitrogen (NO3−, NH4+) may be taken up as a nutrient but is not involved in catabolic processes. DNB live mostly or exclusively by anaerobic respiration using nitrate or one, several, or all of the intermediates of the denitrification pathway as electron acceptors. NOB are suppressed by low O2 in the study system.
